HvKp-Induced PANoptosis in AMs
Cytokine-driven PANoptosis of alveolar macrophages mediated by STAT1 underlies acute lung injury in hypervirulent Klebsiella pneumoniae infection. Qi Xu, et al. mBio. 2026 May;17(5). PMC13170300, F6

Mechanism of hvKp-Induced PANoptosis in AMs. Hypervirulent Klebsiella pneumoniae (hvKp) infection in the lungs triggers a robust immune response. This leads to the release of pro-inflammatory cytokines, specifically IFN-γ and TNF-α, into the alveolar microenvironment. These cytokines synergistically activate the JAK-STAT1 signaling pathway within AMs. Upon activation, phosphorylated STAT1 translocates to the nucleus, driving the transcriptional upregulation of key cell death regulators. This results in the simultaneous activation of pyroptosis (via GSDMD), apoptosis (via Caspases), and necroptosis (via MLKL), a convergent cell death process known as PANoptosis. The induction of PANoptosis causes massive depletion of alveolar macrophages, impairing bacterial clearance and leading to severe lung injury, organ failure, and high mortality

Automatic matches of the figure's words to Homo sapiens gene names (unchecked): IL10, STAT1, MLKL
Automatic matches of the figure's words to Mus musculus gene names (unchecked): Il1, Il10, Stat1, Mlkl, am
